ZNF703
Organism: Homo sapiens
Identifier: Q9H7S9
Protein name: Zinc finger protein 703

Regulation collected from pathway and interaction resources:
1. Binding partners, no direction known: DCAF7 [HINT, IntAct; PMID 21328542, 33961781, 35016035]

Intercellular roles and location: intracellular